# SOCS

Organism: Homo sapiens

## Reactions it takes part in
SOCS => Receptor+JAK

## Subunits
Suppressor of cytokine signaling 1 (SOCS1, UniProt O15524). SOCS family proteins form part of a classical negative feedback system that regulates cytokine signal transduction. SOCS1 is involved in negative regulation of cytokines that signal through the JAK/STAT3 pathway. Through binding to JAKs, inhibits their kinase activity. In vitro, also suppresses Tec protein-tyrosine activity. Appears to be a major regulator of signaling by interleukin 6 (IL6) and leukemia inhibitory factor (LIF). Regulates interferon-gamma mediated sensory neuron survival (By similarity). Probable substrate recognition component of an ECS (Elongin BC-CUL2/5-SOCS-box protein) E3 ubiquitin ligase complex which mediates the ubiquitination and subsequent proteasomal degradation of target proteins. Seems to recognize JAK2. SOCS1 appears to be a negative regulator in IGF1R signaling pathway.
Suppressor of cytokine signaling 2 (SOCS2, UniProt O14508). SOCS family proteins form part of a classical negative feedback system that regulates cytokine signal transduction. SOCS2 appears to be a negative regulator in the growth hormone/IGF1 signaling pathway. Probable substrate recognition component of a SCF-like ECS (Elongin BC-CUL2/5-SOCS-box protein) E3 ubiquitin-protein ligase complex which mediates the ubiquitination and subsequent proteasomal degradation of target proteins.
Suppressor of cytokine signaling 3 (SOCS3, UniProt O14543). SOCS family proteins form part of a classical negative feedback system that regulates cytokine signal transduction. SOCS3 is involved in negative regulation of cytokines that signal through the JAK/STAT pathway. Inhibits cytokine signal transduction by binding to tyrosine kinase receptors including gp130, LIF, erythropoietin, insulin, IL12, GCSF and leptin receptors. Binding to JAK2 inhibits its kinase activity. Suppresses fetal liver erythropoiesis. Regulates onset and maintenance of allergic responses mediated by T-helper type 2 cells. Regulates IL-6 signaling in vivo (By similarity). Probable substrate recognition component of a SCF-like ECS (Elongin BC-CUL2/5-SOCS-box protein) E3 ubiquitin-protein ligase complex which mediates the ubiquitination and subsequent proteasomal degradation of target proteins. Seems to recognize IL6ST (By similarity).
Suppressor of cytokine signaling 4 (SOCS4, UniProt Q8WXH5). SOCS family proteins form part of a classical negative feedback system that regulates cytokine signal transduction. Substrate-recognition component of a SCF-like ECS (Elongin BC-CUL2/5-SOCS-box protein) E3 ubiquitin-protein ligase complex which mediates the ubiquitination and subsequent proteasomal degradation of target proteins. Inhibits EGF signaling by mediating the degradation of the Tyr-phosphorylated EGF receptor/EGFR.
Suppressor of cytokine signaling 5 (SOCS5, UniProt O75159). SOCS family proteins form part of a classical negative feedback system that regulates cytokine signal transduction. May be a substrate-recognition component of a SCF-like ECS (Elongin BC-CUL2/5-SOCS-box protein) E3 ubiquitin-protein ligase complex which mediates the ubiquitination and subsequent proteasomal degradation of target proteins. Inhibits for instance EGF signaling by mediating the degradation of the EGF receptor/EGFR. Involved in the regulation of T-helper cell differentiation by inhibiting of the IL4 signaling pathway which promotes differentiation into the Th2 phenotype. Can also partially inhibit IL6 and LIF signaling.
Suppressor of cytokine signaling 6 (SOCS6, UniProt O14544). SOCS family proteins form part of a classical negative feedback system that regulates cytokine signal transduction. May be a substrate recognition component of a SCF-like ECS (Elongin BC-CUL2/5-SOCS-box protein) E3 ubiquitin-protein ligase complex which mediates the ubiquitination and subsequent proteasomal degradation of target proteins (By similarity). Regulates KIT degradation by ubiquitination of the tyrosine-phosphorylated receptor.
Suppressor of cytokine signaling 7 (SOCS7, UniProt O14512). Regulates signaling cascades probably through protein ubiquitination and/or sequestration. Functions in insulin signaling and glucose homeostasis through IRS1 ubiquitination and subsequent proteasomal degradation. Inhibits also prolactin, growth hormone and leptin signaling by preventing STAT3 and STAT5 activation, sequestering them in the cytoplasm and reducing their binding to DNA. May be a substrate recognition component of a SCF-like E3 ubiquitin-protein ligase complex which mediates the ubiquitination and subsequent proteasomal degradation of target proteins (By similarity).